TNF-related weak inducer of apoptosis (TWEAK) signaling
Organism: Homo sapiens. WikiPathways WP2036.
Classified as: neoplastic cell; osteoblast; endothelial cell; tumor necrosis factor superfamily mediated signaling pathway

TNF related weak inducer of apoptosis (TWEAK) is a small pleiotropic cytokine of the TNF super family and its gene is located at chromosome 17p13.1. TWEAK has been reported to be expressed in tissues that include heart, brain, kidney and also in mononuclear blood cells. The multiple biological activities of TWEAK include stimulation of cell growth and angiogenesis, induction of inflammatory cytokines, and stimulation of apoptosis. It has been shown to be involved in the induction of cellular proliferation in liver cells, osteoblasts, astrocytes, synoviocytes, kidney cells and skeletal muscles. Furthermore, TWEAK plays a substantial role in cellular differentiation in osteoclasts. TWEAK induces glioma cell survival via imparting resistance to cytotoxic agents. It imparts its downstream signaling events by binding to its receptor, FGF inducible 14 protein (Fn14). Two modes of TWEAK-Fn14 (ligand-receptor) interactions have been proposed (i) the ligand dependent interaction which involves the higher concentration of homotrimeric TWEAK, that binds to low concentration of Fn14 in a heterohexameric complex (ii) ligand-independent interaction when the ligand concentration is lower than the receptor concentration which induces the ligand independent interaction. The receptors homotrimerize to activate the downstream events. The signaling cascades reported under TWEAK-Fn14 interactions are the canonical and noncanonical NF-κB pathways and the MAPK pathway. There has been a report on crosstalk between Wnt and TWEAK pathways. In myoblasts the PI3K-AKT module has been reported to be inhibited under TWEAK stimulus. AKT phosprorylation leads to the activation of GSK3β resulting in increase of phospho-GSk3β and active β-catenin1 (CTNNB1) (dephosphorylated) levels. GSK3β and β-catenin1 remain associated in the cytoplasm, phosphorylation of GSK3β leads to the dissociation of β-catenin1 (dephosphorylated) resulting in the nuclear translocation of the protein. Despite of reports on TWEAK binding to other receptors including CD163 and DR3 the downstream events following the binding is yet to be established. The data provided by us would foster enormous avenues for further studies on TWEAK associated proteins and the related disorders such as cancer and autoimmune diseases. The data would enable therapeutic studies by selecting the pathological events and the simultaneous production of blocking agents. Despite the minimal amount of data, ours can also be used in the overlay of various high throughput data enabling pathway analysis and can be accessed by any pathway resource to generate a customized pathway.

Please access this pathway at NetSlim database.

If you use this pathway, please cite Bhattacharjee2012 paper (see below).

Proteins on this pathway have targeted assays available via the CPTAC Assay Portal.

Steps of the pathway (the order is not curated; it follows the arrows of the diagram):
1. TNFRSF1 (TNFRSF12A) leads to RIPK1 (dashed line)
2. TRAF2 inhibits FADD
3. FADD leads to CASP8
4. CASP8 leads to CASP8 (dashed line)
5. CASP8 leads to CASP3 (dashed line)
6. CASP8 leads to CASP7 (dashed line)
7. BIRC2 leads to Lysosomal degradation (dashed line)
8. Lysosomal degradation leads to EC
9. Lysosomal degradation leads to CY
10. Lysosomal degradation leads to MAP3K14 (dashed line)
11. MAP3K14 leads to CHUK {P} (dashed line)
12. CHUK {P} leads to RELB (dashed line)
13. RELB leads to RELB (dashed line)
14. RELB -> TNF RNA (transcription/translation)
15. TNF RNA leads to TNF (dashed line)
16. TNF leads to TNF (dashed line)
17. BIRC3 leads to MMP9 RNA (dashed line)
18. AKT1 {P} leads to GSK3B {P} (dashed line)
19. GSK3B {P} leads to CTNNB1 {DeP}
20. CTNNB1 {DeP} leads to CTNNB1 (dashed line)
21. CTNNB1 leads to Proliferation (dashed line)
22. RAC1 leads to CHUK {P} (dashed line)
23. MAP3K7 {P} leads to CHUK {P} (dashed line)
24. IKBKB {P} leads to NFKBIA {P} (dashed line)
25. (NFKBIB, NFKBIA {P}) leads to Degradation (dashed line)
26. NFKBIB leads to NFKB1
27. NFKB1 leads to NFKB1 (dashed line)
28. MAPK9 {P} leads to JUN (dashed line)
29. JUN leads to Proliferation + Stabilization of MAP3K14 + MAP3K14 + NU + CY (dashed line)
30. NFKB2 leads to (RELB, NFKB2) (dashed line)
31. RELA {P} leads to RELA {P} (dashed line)
32. RELA {P} leads to HDAC1
33. RELA {P} -> (IL6 RNA, MMP9 RNA, CCL2 RNA, CCL5 RNA) (transcription/translation)
34. IL6 RNA leads to Proliferation (dashed line)
35. CCL5 RNA leads to (Myotubes); Proliferation; (Renal tubular cells) (dashed line)

Also drawn, without a connecting line: TRIM63; Protein (RAF1)

Gene products (42): RAF1, RELB, NFKB1, TRAF1, NFKB2, IKBKB, IL6, MAP3K14, TRAF3, MAPK3, HDAC1, TNFRSF12A, RAC1, TNFSF12, TRAF2, BIRC2, CASP8, FADD, MAPK1, NFKBIB, RIPK1, AKT2, TRAF5, AKT1, CHUK, NFKBIA, CTNNB1, CCL5, MMP9, MAP3K7, MAPK8, MAPK9, RELA, GSK3B, MAPK14, CASP3, CCL2, CASP7, JUN, TRIM63, TNF, BIRC3

Linked pathways: Apoptosis; Proteosome degradation
Diagram labels: LEGEND; mRNA; Protein; Enzyme complex; Protein-protein interaction; Protein-protein dissociation; Leads to through unknown mechanism; Positive regulation of gene expression; Negative regulation of gene expression; Auto catalysis; Acetylation; Deacetylation; Phosphorylation; Dephosphorylation; Sumoylation; Label; Desumoylation; Ubiquitination; in skeletal myotubes; Deubiquitination; Methylation; Demethylation; Palmitoylation; Proteolytic cleavage; Inhibition; Transport; Induced activation; Induced catalysis; Translocation; Plasma membrane; Cytoplasm; Extracellular; Endosome; Endoplasmic reticulum; Golgi apparatus; Mitochondrion; Nucleus
References:
- Bhattacharjee M et al. (2012) A Bioinformatics Resource for TWEAK-Fn14 Signaling Pathway. J Signal Transduct. PMID 22649723